Autophagy—A Hidden but Important Actor on Oral Cancer Scene
Autophagy—A Hidden but Important Actor on Oral Cancer Scene. Totan Alexandra, et al. Int J Mol Sci. 2020 Dec;21(23):9325. PMC7729760, F1

The relationship between the PI3K/AKT/mTOR signaling pathway and autophagy: RTK (receptor tyrosine kinase); PI3K (phosphatidylinositol 3-kinase); PTEN (phosphate and tensin homology); AKT (serine/threonine kinase); TSC (tuberous sclerosis complex); mTOR (mammalian target of rapamycin); AMPK (AMP-activated protein kinase); ULK (unc-51 like autophagy activating kinase ½); ATG (autophagy-related protein 13); ATG 101 (autophagy-related protein 101).

Text mining of the figure suggests these Homo sapiens genes: TSC2, TSC1, MTOR, ULK1, ATG101, ATG13
